CCNY
Organism: Homo sapiens
Identifier: Q8ND76
Protein name: Cyclin-Y

Regulation collected from pathway and interaction resources:
CDK16 (Cyclin-dependent kinase 16) acts on CCNY [HINT, IntAct, Lit-BM-17, PhosphoSite, RLIMS-P, Sparser, iPTMnet; PMID 22184064, 32707033, 33961781, 26205494]
PRKAA1 (5'-AMP-activated protein kinase catalytic subunit alpha-1) activates CCNY [PhosphoSite, SIGNOR; PMID 26205494, 32098961, 32723157]
CCNY+CDK14 complex inhibits CCNY [SIGNOR; PMID 19524571, 24794231]
CDK14 (Cyclin-dependent kinase 14) inhibits CCNY [HINT, HPRD, Lit-BM-17, PhosphoSite, SIGNOR, SPIKE, iPTMnet; PMID 19524571, 24794231]
CDK1 (Cyclin-dependent kinase 1) inhibits CCNY [SIGNOR; PMID 30154440]
PRKAA1+PRKAA2+PRKAB1+PRKAB2+PRKAG1+PRKAG2+PRKAG3 complex activates CCNY [SIGNOR; PMID 32723157]
AR (Androgen receptor) regulates transcription of CCNY [HTRIdb; PMID 20610535]
FOXP3 (Forkhead box protein P3) regulates transcription of CCNY [HTRIdb; PMID 20554955]
Phosphorylation at Thr67 by CDK14 [PhosphoSite]
Phosphorylation at Ser71 by CDK14 [PhosphoSite, SIGNOR; PMID 24794231]; CCNY [SIGNOR; PMID 24794231]
Phosphorylation at Ser73 by CDK14 [PhosphoSite, SIGNOR; PMID 24794231]; CCNY [SIGNOR; PMID 24794231]
Phosphorylation at Ser83 by CDK14 [PhosphoSite]
Phosphorylation at Ser288 by CDK14 [PhosphoSite]
Phosphorylation at Ser295 by CDK14 [PhosphoSite]
Phosphorylation at Ser326 by PRKAA1 [PhosphoSite, SIGNOR; PMID 32723157]; PRKAG2 [SIGNOR; PMID 32723157]; PRKAG1 [SIGNOR; PMID 32723157]; PRKAG3 [SIGNOR; PMID 32723157]; PRKAB1 [SIGNOR; PMID 32723157]; PRKAB2 [SIGNOR; PMID 32723157]; PRKAA2 [SIGNOR; PMID 32723157]
Phosphorylation at Ser336 by CDK16 [PhosphoSite, RLIMS-P, Sparser; PMID 26205494]
Binding partners, no direction known: YWHAG [DOMINO, HINT, HPRD, SPIKE; PMID 15324660, 17353931, 17145710]

Intercellular roles and location: intracellular, plasma membrane